# yeiP

Organism: Escherichia coli K-12 MG1655
Source: RegulonDB 14.5
Location: 2265450-2266022, forward strand
Promoter sequences: the transcription start is the capital letter

Genes in order:
1. efpL (b2171): elongation factor protein EfpL

Transcription units:
- efpL, from promoter yeiPp, start -33 from efpL, sequence accagcaaaagtgcgaataccacttgcccgaaaggcccgtcgcgagtactttgtcgcgatAtttttgacattttcgactac; activated by CRP-cyclic-AMP. Weak evidence.
